Regulon: nrtR regulon
Species: Corynebacterium glutamicum ATCC 13032
Database: Abasy Atlas
Regulator gene: cg1218

Repressed targets (4):
- cg1214, cysteine sulfinate desulfinase/cysteine desulfurase: strong evidence
- cg1215, nicotinate-nucleotide pyrophosphorylase: strong evidence
- nrtR (cg1218), ADP-ribose pyrophosphatase: strong evidence
- nadA (cg1216), quinolinate synthetase: strong evidence
